dimethyl sulfide degradation II (oxidation) (MetaCyc pathway; reactions matched in BKMS-react)

- methanesulfonate monooxygenase (FMNH2) (EC 1.14.14.34); alkanesulfonate monooxygenase (EC 1.14.14.5) [Escherichia coli K-12 ssuD; Bacillus subtilis subsp. subtilis str. 168 ssuD]: methanesulfonate + FMNH2 + O2 = formaldehyde + FMN + sulfite + H2O
   note: natural substrates
   ids: MetaCyc RXN-18086; BRENDA BR51813
- dimethylsulfone monooxygenase (EC 1.14.14.35): dimethyl sulfone + FMNH2 + O2 = methanesulfinate + formaldehyde + FMN + H2O
   note: natural substrates
   ids: MetaCyc RXN-14709; BRENDA BR51833
- no enzyme assigned: methanesulfinate + dioxygen + FMNH2 = methanesulfonate + H2O + FMN + H+
   note: natural substrates
   ids: MetaCyc RXN-14710
- assimilatory dimethylsulfide S-monooxygenase (EC 1.14.13.245): dimethyl sulfide + NADH + H+ + O2 = dimethyl sulfoxide + NAD+ + H2O
   note: natural substrates
   ids: MetaCyc RXN-20073; BRENDA BR52672
- assimilatory dimethylsulfide S-monooxygenase (EC 1.14.13.245): dimethyl sulfoxide + NADH + H+ + O2 = dimethyl sulfone + NAD+ + H2O
   note: natural substrates
   ids: MetaCyc RXN-9767; BRENDA BR52673
Gene names in square brackets are Swiss-Prot proteins with that EC number.